α-methyl-D,L-tryptophan
Type: synthetic organic

Targets:
1. ATB0,+ [SLC6A14] (inhibitor, inhibition, selective; pIC50 3.6; human; PMID 18522536)
2. Proton-coupled Amino acid Transporter 2 [SLC36A2] (inhibitor, inhibition, non-selective; pIC50 2.5; human; PMID 20691150)